# N-Acetyl-leucyl-leucine
KEGG compound C11333

[Properties]
Formula: C14H26N2O4
Exact mass: 286.1893
Mol weight: 286.37

[Cross-references]
PubChem: 13508
ChEBI: 7193
J-GLOBAL: J2.774.130D
